# BLOC-2
Type: complex
Organism: Homo sapiens
Identifier: SIGNOR-C252
Members: HPS6, HPS3, HPS5

Targets:
- BLOC-2 (complex) up-regulates the activity of KIF13A by binding. PMID 30404817